KCNV2 (Homo sapiens): relations recorded in HumanCyc
Pathway Commons derived these pairs by rule from the database's reactions. Any PMIDs belong to those reactions, and may not test the pair.

KCNV2 catalyses a step that follows the step catalysed by SLC24A1.
KCNV2 catalyses a step that precedes the step catalysed by SLC24A1.
KCNV2 controls transport of the chemical potassium(1+) [PMID 9023774, 9230439, 9452476, 9831708, 10025409, 10219239 and 51 more].